FRK (fyn-related kinase)
Signalling relations curated in SPIKE. Organism: Homo sapiens.

Interacts with: RB1 (IP) [PMID 7664264, 16189514]; RAC1 [PMID 17318185]; PTEN [PMID 19345329]